Retinal rod and cone cell differentiation enabled by pdx1 Drer
GO-CAM causal activity model. Organism: Danio rerio.

Activities:
1. activity of pdx1 [PMID 34851372]
   is causally upstream of or within retinal cone cell differentiation [PMID 34851372]

2. activity of pdx1 [PMID 34851372]
   is causally upstream of or within retinal rod cell differentiation [PMID 34851372]

3. activity of pdx1 [PMID 34851372]
   is causally upstream of or within visual behavior [PMID 34851372]

4. activity of pdx1 [PMID 34851372]
   is causally upstream of or within reactive gliosis [PMID 34851372]
Other statements:
- molecular_function
- pdx1
- reactive gliosis
- retinal rod cell differentiation

Gene products: pdx1